Curated model of A. baumannii ATCC 19606 (BioModels MODEL2406250008): Microbial metabolism in diverse environments ///
Organism: Acinetobacter baumannii ATCC 19606 = CIP 70.34 = JCM 6841
1 reaction and 1 gene.

- Homogentisate + Oxygen + NADPH => Gentisate aldehyde + CO2 + NADP+ + H2O + H+ in the cytoplasm. L-2,4-diaminobutyrate decarboxylase (EC 4.1.1.-), encoded by PROKKA_02118.